dimethyl sulfate
Rattus norvegicus, Comparative Toxicogenomics Database, MeSH C007482

Effects on cell and tissue processes:
- Cadmium inhibits the reaction [dimethyl sulfate results in increased DNA modification], in Liver, Cell Line, Tumor (PMID 3683394)
- dimethyl sulfate results in increased DNA modification, in Liver, Cell Line, Tumor (PMID 3683394)
